Organism: Mycobacterium tuberculosis H37Rv
Source: Abasy Atlas

Repressed targets (3):
- fadD9, fatty-acid--CoA ligase FadD9: weak evidence
- Rv0726c, S-adenosylmethionine-dependent methyltransferase: weak evidence
- Rv2172c, hypothetical protein: weak evidence

Targets with no stated sign (17):
- phoP, two component system response transcriptional positive regulator PhoP: weak evidence
- mftB, mycofactocin system protein MftB: weak evidence
- mihF, integration host factor MihF: weak evidence
- Rv0756c, hypothetical protein: weak evidence
- Rv0793, monooxygenase: weak evidence
- Rv1219c, transcriptional regulator: weak evidence
- espD, ESX-1 secretion-associated protein EspD: weak evidence
- adhC, NADP-dependent alcohol dehydrogenase: weak evidence
- rpoB, DNA-directed RNA polymerase subunit beta: weak evidence
- mftR, mycofactocin biosynthesis transcriptional regulator MftR: weak evidence
- pimB, alpha-(1-6)-phosphatidylinositol monomannoside mannosyltransferase: weak evidence
- idsA2, geranylgeranyl pyrophosphate synthetase IdsA: weak evidence
- hbhA, heparin binding hemagglutinin HbhA: weak evidence
- ppe66, PPE family protein PPE66: weak evidence
- pks3, polyketide beta-ketoacyl synthase: weak evidence
- pra, hypothetical protein: weak evidence
- metK, S-adenosylmethionine synthetase: weak evidence

Regulon: Rv0880 regulon
Regulator gene: HTH-type transcriptional regulator
